Chorismate biosynthesis in Bacillus thuringiensis (strain Al Hakam)

Class: Metabolic intermediate biosynthesis

Sub-pathway: chorismate from D-erythrose 4-phosphate and phosphoenolpyruvate
Step 2 of 7: 3-dehydroquinate synthase, gene aroB (BALH_1371), UniProt A0RBX1, EC 4.2.3.4
  7-phospho-2-dehydro-3-deoxy-D-arabino-heptonate = 3-dehydroquinate + phosphate [RHEA:21968]
  Cofactors: Co(2+), Zn(2+), NAD(+)
  Location: Cytoplasm
  Function: Catalyzes the conversion of 3-deoxy-D-arabino-heptulosonate 7-phosphate (DAHP) to dehydroquinate (DHQ).
  Evidence for the pathway: by sequence model
Step 4 of 7: Shikimate dehydrogenase (NADP(+)), gene aroE (BALH_3922), UniProt A0RIV1, EC 1.1.1.25
  shikimate + NADP(+) = 3-dehydroshikimate + NADPH + H(+) [RHEA:17737]
  Function: Involved in the biosynthesis of the chorismate, which leads to the biosynthesis of aromatic amino acids. Catalyzes the reversible NADPH linked reduction of 3-dehydroshikimate (DHSA) to yield shikimate (SA).
  Evidence for the pathway: by sequence model
Step 6 of 7: 3-phosphoshikimate 1-carboxyvinyltransferase, gene aroA (BALH_2641), UniProt A0RFD1, EC 2.5.1.19
  3-phosphoshikimate + phosphoenolpyruvate => 5-O-(1-carboxyvinyl)-3-phosphoshikimate + phosphate [RHEA:21256]
  Location: Cytoplasm
  Evidence for the pathway: by sequence model
Step 7 of 7: Chorismate synthase 1, gene aroC1 (BALH_1370), UniProt A0RBX0, EC 4.2.3.5
  5-O-(1-carboxyvinyl)-3-phosphoshikimate = chorismate + phosphate [RHEA:21020]
  Cofactors: FMNH2
  Evidence for the pathway: by sequence model
Step 7 of 7: Chorismate synthase 2, gene aroC2 (BALH_2644), UniProt A0RFD4, EC 4.2.3.5
  5-O-(1-carboxyvinyl)-3-phosphoshikimate = chorismate + phosphate [RHEA:21020]
  Cofactors: FMNH2
  Function: Catalyzes the anti-1,4-elimination of the C-3 phosphate and the C-6 proR hydrogen from 5-enolpyruvylshikimate-3-phosphate (EPSP) to yield chorismate, which is the branch point compound that serves as the starting substrate for the three terminal pathways of aromatic amino acid biosynthesis. This reaction introduces a second double bond into the aromatic ring system.
  Evidence for the pathway: by sequence model
